Activation of the No-Go decay (NGD) pathway in response to ribosome collision by HEL2, leading to ubiquitination of RPS7/eS7, recruitment of CUE2 and mRNA degradation (S.cerevisiae).
GO-CAM causal activity model. Organism: Saccharomyces cerevisiae S288C.
Gene products: CUE2, HEL2, MOT2, RPS7A, RPS7B

Steps, upstream to downstream:
1. stalled ribosome sensor activity, enabled by HEL2 [PMID 32615089]
   occurs in: cytosolic ribosome [PMID 32615089]
   part of: rescue of stalled cytosolic ribosome [PMID 32615089]
   directly positively regulates (+) step 2 (MOT2 ubiquitin protein ligase activity) [PMID 32615089]

2. ubiquitin protein ligase activity, enabled by MOT2 [PMID 30609991]
   input: RPS7A [PMID 30609991]; RPS7B [PMID 30609991]
   occurs in: cytosolic ribosome [PMID 30609991]
   part of: protein monoubiquitination (part of nuclear-transcribed mRNA catabolic process, no-go decay) [PMID 30609991]
   directly positively regulates (+) step 3 (HEL2 ubiquitin protein ligase activity) [PMID 30609991]

3. ubiquitin protein ligase activity, enabled by HEL2 [PMID 30609991]
   input: RPS7A [PMID 30609991]; RPS7B [PMID 30609991]
   occurs in: cytosolic ribosome [PMID 30609991]
   part of: protein K63-linked ubiquitination (part of nuclear-transcribed mRNA catabolic process, no-go decay) [PMID 30609991]
   directly positively regulates (+) step 4 (CUE2 K63-linked polyubiquitin modification-dependent protein binding) [PMID 30609991]

4. K63-linked polyubiquitin modification-dependent protein binding, enabled by CUE2 [PMID 36583309]
   input: RPS7A [PMID 36583309]; RPS7B [PMID 36583309]
   occurs in: cytosolic ribosome [PMID 31219035]
   part of: nuclear-transcribed mRNA catabolic process, no-go decay [PMID 31219035]
   directly positively regulates (+) step 5 (CUE2 RNA endonuclease activity) [PMID 31219035]

5. RNA endonuclease activity, enabled by CUE2 [PMID 31219035]
   occurs in: cytosolic ribosome [PMID 31219035]
   part of: nuclear-transcribed mRNA catabolic process, no-go decay [PMID 31219035]